Biotin biosynthesis in Clostridium kluyveri (strain ATCC 8527 / DSM 555 / NBRC 12016 / NCIMB 10680 / K1)

Class: Cofactor biosynthesis

Sub-pathway: biotin from 7,8-diaminononanoate
Step 1 of 2: ATP-dependent dethiobiotin synthetase BioD, gene bioD (CKL_0937), UniProt A5N6Q7, EC 6.3.3.3
  (7R,8S)-7,8-diammoniononanoate + CO2 + ATP = (4R,5S)-dethiobiotin + ADP + phosphate + 3 H(+) [RHEA:15805]
  Cofactors: Mg(2+)
  Location: Cytoplasm
  Function: Catalyzes a mechanistically unusual reaction, the ATP-dependent insertion of CO2 between the N7 and N8 nitrogen atoms of 7,8-diaminopelargonic acid (DAPA, also called 7,8-diammoniononanoate) to form a ureido ring.
  Evidence for the pathway: by sequence model
